Scopoletin
KEGG compound C01752
Also called: 7-Hydroxy-6-methoxy-2H-chromen-2-one

## Properties
  Formula: C10H8O4
  Exact mass: 192.0423
  Mol weight: 192.17

## Reactions
  UDP-glucose + Scopoletin <=> UDP + Scopolin (R03594, EC 2.4.1.128)
  6-Hydroxyferuloyl-CoA <=> Scopoletin + CoA (R11550)
  Scopoletin + 2-Oxoglutarate + Oxygen <=> Fraxetin + Succinate + CO2 (R12222, EC 1.14.11.60)
  S-Adenosyl-L-methionine + Esculetin <=> S-Adenosyl-L-homocysteine + Scopoletin (R12844, EC 2.1.1.-)
  Scopoletin + NADPH + Oxygen + H+ <=> Fraxetin + NADP+ + H2O (R12878, EC 1.14.14.-)

## Pathways
  Biosynthesis of various plant secondary metabolites (map00999)
  Biosynthesis of phenylpropanoids (map01061)
  Biosynthesis of secondary metabolites (map01110)

## Classification
  Phytochemical compounds > Phenylpropanoids > Coumarins > Coumarins

## Cross-references
  CAS: 92-61-5
  PubChem: 4885
  ChEBI: 17488
  KNApSAcK: C00002499
  PDB-CCD: T83[PDBj]
  J-GLOBAL: J4.658B
